NCAM upregulation leads to a functional switch
NCAM-induced focal adhesion assembly: a functional switch upon loss of E-cadherin. Francois Lehembre, et al. EMBO J. 2008 Oct 8;27(19):2603-2615. PMC2567408, F8

NCAM upregulation leads to a functional switch. A working model of the molecular mechanisms underlying the change in NCAM subcellular localization and its interacting partners during EMT is depicted. In epithelial cells, low levels of NCAM form a complex with FGFR and PLCγ leading to the activation of the Raf-kinase PKCβII and thus to a sustained activation of the MAPK pathway and cell adhesion. Upon loss of E-cadherin function during EMT, NCAM is highly expressed, and a subset localizes to lipid rafts where it associates with p59Fyn, leading to FAK phosphorylation, focal adhesion assembly and cell migration. Both NCAM-mediated signalling pathways are required for neurite outgrowth. In contrast, FGF-induced stimulation of FGFR results in PLCγ-mediated activation of PKCα and a short pulse activation of the Ras/Raf/MAPK pathway resulting in cell adhesion and proliferation. FGF-induced signalling is over-ruled by the NCAM-mediated signals (; ).

Text mining of the figure suggests these Homo sapiens genes: SHE, FYN, FRS2
Text mining of the figure suggests these Mus musculus genes: She, Fyn, Frs2, ras
